Receptor: CALCRL
Organism: Homo sapiens
Protein name: Calcitonin gene-related peptide type 1 receptor

Ligands in cell-cell communication lists:
ADM (Pro-adrenomedullin): listed by CellChatDB (via LIANA), CellChatDB v2, CellTalkDB, Cellinker (via LIANA), ConnectomeDB2025, EMBRACE (via LIANA), Guide to Pharmacology (via LIANA), LIANA consensus, LRdb, NicheNet v1, NicheNet v2, OmniPath ligrecextra, Pavlicev 2017, Qiao 2014, Ramilowski 2015, Raredon 2019, connectomeDB2020, iTALK; CALCR signalling; secreted signaling; KEGG: hsa04080; secreted ligand; literature supported; stimulation; Vasoactive; PMID 9620797, 7592696, 11693189, 32296767, 10347248
CALCA (Calcitonin gene-related peptide 1): listed by Baccin 2019 (via LIANA), CellChatDB (via LIANA), CellChatDB v2, CellTalkDB, Cellinker (via LIANA), ConnectomeDB2025, EMBRACE (via LIANA), Guide to Pharmacology (via LIANA), LRdb, NicheNet v1, NicheNet v2, OmniPath ligrecextra, Qiao 2014, Ramilowski 2015, connectomeDB2020, iTALK; CALCR signalling; secreted signaling; KEGG: hsa04080; secreted ligand; literature supported; stimulation; PMID 9620797, 8626685, 14668209, 3001670, 12234182, 23597562, 10347248, 11693189, 30209400, 16293613, 33602864, 17145710
CALCB (Calcitonin gene-related peptide 2): listed by Baccin 2019 (via LIANA), CellChatDB (via LIANA), CellChatDB v2, CellTalkDB, Cellinker (via LIANA), ConnectomeDB2025, EMBRACE (via LIANA), Guide to Pharmacology (via LIANA), LIANA consensus, LRdb, NicheNet v1, NicheNet v2, OmniPath ligrecextra, Ramilowski 2015, connectomeDB2020, iTALK; CALCR signalling; secreted signaling; KEGG: hsa04080; secreted ligand; inferred from the human pair; literature supported; stimulation; PMID 12196113, 27784654, 12234182, 3001670, 9620797, 11693189, 8626685, 14668209, 10347248
ADM2 (Protein ADM2): listed by Baccin 2019 (via LIANA), CellTalkDB, Cellinker (via LIANA), ConnectomeDB2025, Guide to Pharmacology (via LIANA), LIANA consensus, LRdb, NicheNet v1, NicheNet v2, OmniPath ligrecextra, Ramilowski 2015, connectomeDB2020, iTALK; secreted ligand; literature supported; stimulation; PMID 14615490, 21658025, 29059473, 32296767
IAPP (Islet amyloid polypeptide): listed by CellChatDB (via LIANA), CellChatDB v2, LIANA consensus, NicheNet v1, OmniPath ligrecextra; CALCR signalling; secreted signaling; KEGG: hsa04080; predicted
ADCYAP1 (Pituitary adenylate cyclase-activating polypeptide): listed by NicheNet v1; predicted
AVP (Vasopressin-neurophysin 2-copeptin): listed by NicheNet v1; predicted
CGA (Glycoprotein hormones alpha chain): listed by NicheNet v1; predicted
CRH (Corticotropin-releasing hormone): listed by NicheNet v1; predicted
FSHB (Follitropin subunit beta): listed by NicheNet v1; predicted
GCG (Pro-glucagon): listed by NicheNet v1; predicted
GHRH (Somatoliberin): listed by NicheNet v1; predicted
GIP (Gastric inhibitory polypeptide): listed by NicheNet v1; predicted
INSL3 (Insulin-like 3): listed by NicheNet v1; predicted
LHB (Lutropin subunit beta): listed by NicheNet v1; predicted
NPS (Neuropeptide S): listed by NicheNet v1; predicted
POMC (Pro-opiomelanocortin): listed by NicheNet v1; predicted
PTH (Parathyroid hormone): listed by NicheNet v1; predicted
PTH2 (Tuberoinfundibular peptide of 39 residues): listed by NicheNet v1; predicted
PTHLH (Parathyroid hormone-related protein): listed by NicheNet v1; predicted
RLN1 (Prorelaxin H1): listed by NicheNet v1; predicted
RLN2 (Prorelaxin H2): listed by NicheNet v1; predicted
RLN3 (Relaxin-3): listed by NicheNet v1; predicted
SCT (Secretin): listed by NicheNet v1; predicted
Sulfate: listed by MetaLinksDB; metabolite binding; score 800
TSHB (Thyrotropin subunit beta): listed by NicheNet v1; predicted
VIP (VIP peptides): listed by NicheNet v1; predicted